# ROCK2 (Rho associated coiled-coil containing protein kinase 2)

Organism: Gallus gallus
Source: PhosphoSitePlus kinase-substrate dataset
Notation: residue and position, then seven residues on each side, with modifiable residues in lower case

Substrates (2):
- DPYSL2 (dihydropyrimidinase like 2): T555 DNIPRRTtQRIVAPP (in vivo, human kinase)
- PPP1R12A (protein phosphatase 1 regulatory subunit 12A): T695 ARQSRRstQGVTLTD (in vitro, human kinase)
